NR4A3: pathway-derived functional interactions
Reactome functional interaction network. Organism: Homo sapiens.

- NR4A3 is acted on by [expression control] PRDM1.
- NR4A3 is functionally linked, without direction, to [same complex, shared input] MED1, NCOR1, NCOR2.